uba2
Schizosaccharomyces pombe, Gene Ontology annotations (PomBase)

Regulator gene: SPBC16H5.03c, SUMO E1-like activator enzyme Uba2

Targets (1):
- rad52 (SPAC30D11.10), DNA recombination mediator Rad52 (previously Rad22): target of SUMO conjugating enzyme activity, experiment, during or as part of protein sumoylation, PMID 11600706
